Glutathione metabolism in Corynebacterium striatum
Subsystem of iCstr1116FB23 (BioModels MODEL2304270004), a genome-scale metabolic model of Corynebacterium striatum. It holds 6 reactions and 10 genes.

1. Alanyl aminopeptidase (cys-gly) (AMPTASECG), EC 3.4.11.1, 3.4.11.2, 3.4.11.23, 3.4.13.-, 3.4.13.18
   Cys Gly + H2O => L-Cysteine + Glycine  (default)
   Genes: I6I73_10530 or I6I73_11455 or I6I73_00870 or (I6I73_06375 and I6I73_05510)

2. Phosphogluconate dehydrogenase (GND), EC 1.1.1.351, 1.1.1.44
   6-Phospho-D-gluconate + NADP+ => CO2 + NADPH + D-Ribulose 5-phosphate  (default)
   Genes: I6I73_01250

3. Glutathione hydralase (periplasmic) (GTHRDHpp), EC 3.4.19.13
   Reduced glutathione + H2O => Cys Gly + L-Glutamate  (default)

4. Isocitrate dehydrogenase (NADP) (ICDHyr), EC 1.1.1.42
   Isocitrate + NADP+ <=> 2-Oxoglutarate + CO2 + NADPH  (default)
   Genes: I6I73_04995 or I6I73_04970

5. Glutathione oxidoreductase (GTHOr), EC 1.8.1.7
   Oxidized glutathione + H+ + NADPH <=> 2 Reduced glutathione + NADP+  (default)
   Genes: I6I73_12225

6. Glutathione peridoxase (GTHPi), EC 1.11.1.9
   2 Reduced glutathione + Hydrogen peroxide => Oxidized glutathione + 2 H2O  (default)
   Genes: I6I73_00220

Genes: I6I73_10530, I6I73_11455, I6I73_00870, I6I73_06375, I6I73_05510, I6I73_01250, I6I73_12225, I6I73_00220, I6I73_04995, I6I73_04970